DUSP8 (Homo sapiens): relations recorded in Comparative Toxicogenomics Database
Pathway Commons computed the links between genes from records about chemicals. Many just mean that two genes share a chemical or a treatment in the cited papers.

DUSP8 changes the state of JUN [PMID 32780722]; NR3C1 [PMID 32780722].
DUSP8 has its expression controlled by NOG [PMID 27188386]; PPARA [PMID 19710929].
DUSP8 is affected by (-)-epigallocatechin 3-gallate [PMID 22079256]; 15-acetyldeoxynivalenol [PMID 23792671]; 17beta-estradiol [PMID 19167446]; Arsenic [PMID 27838757]; Arsenic Trioxide [PMID 20458559]; Copper [PMID 20971185]; Glyphosate [PMID 31295307]; N(alpha)-methyl-L-tryptophan [PMID 31054353]; N-Nitrosopyrrolidine [PMID 32234424]; Resveratrol [PMID 15280659]; S-(1,2-dichlorovinyl)-L-cysteine [PMID 35811015]; Selenium [PMID 19244175]; Zinc deficiency [PMID 18593933]; acetaldehyde [PMID 23416264]; aristolochic acid A [PMID 33212167]; cisplatin [PMID 27392435]; copper(II) sulfate [PMID 19549813]; crocidolite asbestos [PMID 17331233, 25351596]; cyclosporin A [PMID 25562108]; deoxynivalenol [PMID 23792671, 35307453]; dicrotophos [PMID 28302478]; dorsomorphin [PMID 27188386]; febuxostat [PMID 35866629]; gold molecular entity [PMID 34973136]; hydrogen chloride [PMID 15046208].
DUSP8 is affected by leflunomide [PMID 28988120]; lipopolysaccharide [PMID 35811015]; mercury dibromide [PMID 27188386]; methylmercury chloride [PMID 28001369]; nickel atom [PMID 23195993]; niclosamide [PMID 36318118]; p-chloromercuribenzoic acid [PMID 27188386]; paracetamol [PMID 18544908, 29067470, 33387578]; phenylmercury acetate [PMID 26272509, 27188386]; pirinixic acid [PMID 19710929]; potassium chromate [PMID 22079256]; sertraline [PMID 24865413]; silicon dioxide [PMID 19073995, 25351596]; sodium arsenite [PMID 34032870, 35314868]; sulforaphane [PMID 31838189]; thalidomide [PMID 20525221]; valproic acid [PMID 28001369, 29154799].